Pkib (MGI:MGI:101937)
GO-CAM causal activity model. Organism: Mus musculus.

Annotated activities:
- Pkib has cAMP-dependent protein kinase inhibitor activity [PMID 7905001]
- Pkib acts causally upstream of or within negative regulation of cAMP-dependent protein kinase activity [PMID 7905001]